# Trigeminal sensory neurons
Organism: Homo sapiens
Source: UniProt tissue, tissue

Members (3):
- MRGPRX1, MRGPRX3, MRGPRX4